Regulon: TPP regulon
Species: Corynebacterium diphtheriae NCTC 13129
Database: RegPrecise 3
Biological process: Thiamine biosynthesis
Effector: Thiamine pyrophosphate
Regulator family: RF00059
Regulog: TPP - Corynebacteriaceae
Regulator type: RNA regulatory element
Size: 11 genes in 3 operons
Method: comparative genomics reconstruction; positions are relative to the first gene's start codon

Regulated operons:
- thiC-thiE-thiO-thiS-thiG-thiF-thiD. Element: GTGTCCCCCGCGGGC... at -110 (score 55.2). Genes: thiC (DIP0029): Phosphomethylpyrimidine synthase; thiE (DIP0030): Thiamin-phosphate pyrophosphorylase (EC 2.5.1.3); thiO (DIP0031): Glycine oxidase ThiO (EC 1.4.3.19); thiS (DIP0032): Sulfur carrier protein ThiS; thiG (DIP0033): Thiazole synthase; thiF (DIP0034): Sulfur carrier protein adenylyltransferase ThiF; thiD (DIP0035): Phosphomethylpyrimidine kinase (EC 2.7.4.7).
- ykoD-ykoC-hmpK. Element: CGAGATGCCCGGGTG... at -106 (score 59.5). Genes: ykoD (DIP0953): Duplicated ATPase component YkoD of energizing module of thiamin-regulated ECF transporter for HydroxyMethylPyrimidine; ykoC (DIP0954): Transmembrane component YkoC of energizing module of thiamin-regulated ECF transporter for HydroxyMethylPyrimidine; hmpK (DIP0955): predicted hydroxymethylpyrimidine kinase.
- ykoE. Element: TTATAAATCACGGGT... at -119 (score 59.4). Genes: ykoE (DIP0951): Substrate-specific component YkoE of thiamin-regulated ECF transporter for HydroxyMethylPyrimidine.
